# IM, alternative oxidase protein IMMUTANS (Arabidopsis thaliana)

Lipid-related gene in the LIPID MAPS Proteome Database (LMP011422). Gene ID 828321. UniProt Q56X52.

Synonyms: IM1; IMMUTANS; PLASTID TERMINAL OXIDASE; PTOX; T10I14.90; T10I14_90
Alternate names: alternative oxidase protein IMMUTANS
EC Number: 1.10.3.11
Summary: Similar to mitochondrial alternative oxidase. im mutants have a variegated phenotype and fail to differentiate chloroplasts in the majority of their cells under high light intensity continuous illumination. The white tissues of immutans accumulate phytoene, a non-colored C40 carotenoid intermediate. This suggests that immutans controls, either directly or indirectly, the activity of phytoene desaturase (PDS), the enzyme that converts phytoene to zeta-carotene in higher plants. However, im is not the structural gene for PDS. It is located in the lumenar face of the thylakoid membrane. IM is expressed ubiquitously in plant tissues.
Catalytic Activity: 2 ubiquinol + O(2) = 2 ubiquinone + 2 H(2)O. {ECO:0000269 PubMed:15032871, ECO:0000269 PubMed:16449381}.
Cofactor: Name=Fe cation; Xref=ChEBI:CHEBI:24875; Note=Binds 2 iron ions per subunit.;
Disruption Phenotype: Variegated cotyledons and leaves. The amount of white tissue increases with light intensity. {ECO:0000269 PubMed:7920709}.
Function: Acts early in chloroplast biogenesis as a component of a redox chain responsible for phytoene desaturation. Prevents the generation of toxic oxygen radicals and photooxidation of the nascent photosynthetic apparatus. Involved in the differentiation of multiple plastid types, including chloroplasts, amyloplasts, and etioplasts. Might participate in the chloroplast respiratory chain. {ECO:0000269 PubMed:10938359, ECO:0000269 PubMed:11553735, ECO:0000269 PubMed:14504923, ECO:0000269 PubMed:15032871, ECO:0000269 PubMed:16249174, ECO:0000269 PubMed:16449381, ECO:0000269 PubMed:19386811, ECO:0000269 PubMed:7920709, ECO:0000269 PubMed:9878631, ECO:0000269 PubMed:9878632}.
Similarity: Belongs to the alternative oxidase family. {ECO:0000305}.
Subcellular Location: Plastid, chloroplast thylakoid membrane; Multi-pass membrane protein; Stromal side. Plastid, chromoplast membrane; Multi-pass membrane protein. Note=localized to the stromal thylakoid lamellae. {ECO:0000269 PubMed:14504923}.
Tissue Specificity: Ubiquitous. {ECO:0000269 PubMed:11553735}.
GO function: alternative oxidase activity (ISS); metal ion binding (IEA)
GO process: carotenoid biosynthetic process (IMP); plastid organization (IMP)
GO component: chloroplast (IEA); chromoplast (IEA); integral component of membrane (IEA); respiratory chain (IEA); thylakoid (IDA)
Domains: Alternative oxidase